A human gene variant entry

## Variations
  mutations; OmimVar: 603157

## Networks
  PI3K signaling (nt06530)

## Diseases
  Megalencephaly-polymicrogyria-polydactyly-hydrocephalus syndrome (H01885)

Name of this variant: PIK3R2 mutation
KEGG variant 5296v1, Homo sapiens
Type: Gain of function
Gene: PIK3R2  phosphoinositide-3-kinase regulatory subunit 2

## References
  Madsen RR et al. Cancer-Associated PIK3CA Mutations in Overgrowth Disorders. Trends Mol Med 24:856-870 (2018) doi:10.1016/j.molmed.2018.08.003
